A mathematical model (Homo sapiens)

Compartments: COMpartment (size 1)

Rules and equations
- Keq = 0.693147 / Teq
- Kover = 1 / T_Turnover
- RateIn = TumorSize_0 * Kover
- Effect = 1 - Ce / (AE50 + Ce)
- d(Ce)/dt = (-Ce) * Keq
- d(TumorSize)/dt = (RateIn * Effect - Kover * TumorSize) * TumorSize

Parameters
AE50 = 10600 mg; Ce = 0 mg; Cycle_Int = 3 604.8*ks; Dose = 5203.84 mg; Dose_Int1 = 0 604.8*ks; Dose_Int2 = -2 604.8*ks; N_Cycle = 6 1; T_Turnover = 21.8 6.048*ks*m; Teq = 7.67 604.8*ks; TumorSize = 6.66 0.01*m; TumorSize_0 = 6.66 0.01*m

Initial assignments
- TumorSize = TumorSize_0

Events
- Dose1: when {time - Dose_Int1 - Cycle_Int * ceiling((time - Dose_Int1) / Cycle_Int) if time - Dose_Int1 < 0 xor Cycle_Int < 0; otherwise time - Dose_Int1 - Cycle_Int * floor((time - Dose_Int1) / Cycle_Int)} = 0 and time < N_Cycle * Cycle_Int, set Ce = Ce + Dose
- Dose2: when {time - Dose_Int2 - Cycle_Int * ceiling((time - Dose_Int2) / Cycle_Int) if time - Dose_Int2 < 0 xor Cycle_Int < 0; otherwise time - Dose_Int2 - Cycle_Int * floor((time - Dose_Int2) / Cycle_Int)} = 0 and time < N_Cycle * Cycle_Int, set Ce = Ce + Dose

This is Tham2008 - PDmodel, Tumour shrinkage by gemcitabine and carboplatin (BioModels BIOMD0000000234).

Organism: Homo sapiens
Publication: PMID 18594002
Annotated as: GO:0002357, DOID:1324

PURPOSE: This tumor response pharmacodynamic model aims to describe primary lesion shrinkage in non-small cell lung cancer over time and determine if concentration-based exposure metrics for gemcitabine or that of its metabolites,n2',2'-difluorodeoxyuridine or gemcitabine triphosphate, are better than gemcitabine dose for prediction of individual response. EXPERIMENTAL DESIGN: Gemcitabine was given thrice weekly on days 1 and 8 in combination with carboplatin, which was given only on day 1 of every cycle. Gemcitabine amount in the body and area under the concentration-time curves of plasma gemcitabine, 2',2'-difluorodeoxyuridine, and intracellular gemcitabine triphosphate in white cells were compared to determine which best describes tumor shrinkage over time. Tumor growth kinetics were described using a Gompertz-like model. RESULTS: The apparent half-life for the effect of gemcitabine was 7.67 weeks. The tumor turnover time constant was 21.8 week.cm. Baseline tumor size and gemcitabine amount in the body to attain 50% of tumor shrinkage were estimated to be 6.66 cm and 10,600 mg. There was no evidence of relapse during treatment.